Organism: Homo sapiens
Source: DisGeNet, disease

Members (4):
- ACE, CHIT1, GBA1, SNCA

Category: Gaucher Disease, Type 3 (disorder)